Organism: Homo sapiens

Ligands in cell-cell communication lists:
- BGN (Biglycan): listed by Baccin 2019 (via LIANA), CellTalkDB, Cellinker (via LIANA), ConnectomeDB2025, EMBRACE (via LIANA), ICELLNET v2, LIANA consensus, LRdb, NicheNet v2, OmniPath ligrecextra, Ramilowski 2015, connectomeDB2020, iTALK; Innate immune: TLR; secreted ligand; literature supported; PMID 24480070, 16025156, 23350913
- S100A8 (Protein S100-A8): listed by CellTalkDB, ConnectomeDB2025, EMBRACE (via LIANA), ICELLNET v2, LIANA consensus, LRdb, NicheNet v2, OmniPath ligrecextra, Ramilowski 2015, connectomeDB2020, iTALK; Innate immune: TLR; secreted ligand; literature supported; inhibition; PMID 17767165, 26329314, 28137827
- ZG16B (Pancreatic adenocarcinoma up-regulated factor): listed by CellTalkDB, Cellinker (via LIANA), ConnectomeDB2025, ICELLNET v2, LIANA consensus, LRdb, NicheNet v2, OmniPath ligrecextra, Ramilowski 2015, connectomeDB2020, iTALK; Innate immune: TLR; secreted ligand; literature supported; PMID 20802527
- S100A9 (Protein S100-A9): listed by CellTalkDB, ConnectomeDB2025, ICELLNET v2, LIANA consensus, LRdb, NicheNet v2, OmniPath ligrecextra, Ramilowski 2015, connectomeDB2020, iTALK; Innate immune: TLR; secreted ligand; literature supported; stimulation; PMID 17767165, 28137827
- DEFB4A (Defensin beta 4A): listed by CellTalkDB, ConnectomeDB2025, ICELLNET v2, LRdb, NicheNet v2, OmniPath ligrecextra, Ramilowski 2015, connectomeDB2020, iTALK; Innate immune: TLR; secreted ligand; inferred from the human pair; literature supported; PMID 19735472, 26198319, 32196115, 12411706
- HMGB1 (High mobility group protein B1): listed by CellTalkDB, Cellinker (via LIANA), ConnectomeDB2025, LIANA consensus, LRdb, NicheNet v1, NicheNet v2, OmniPath ligrecextra; inferred from the human pair; predicted; stimulation; PMID 20348922, 16267105, 23519706, 20547845, 20067962
- SFTPD (Pulmonary surfactant-associated protein D): listed by CellTalkDB, ConnectomeDB2025, LIANA consensus, LRdb, NicheNet v2, OmniPath ligrecextra, Ramilowski 2015, iTALK; putative; PMID 16834340, 18990700
- FGA (Fibrinogen alpha chain): listed by CellTalkDB, ConnectomeDB2025, LIANA consensus, LRdb, NicheNet v2, OmniPath ligrecextra, connectomeDB2020; secreted ligand; PMID 32196115, 24661950
- FGB (Fibrinogen beta chain): listed by CellTalkDB, ConnectomeDB2025, LIANA consensus, LRdb, NicheNet v2, OmniPath ligrecextra, connectomeDB2020; secreted ligand; PMID 32196115, 24661950
- FGG (Fibrinogen gamma chain): listed by CellTalkDB, ConnectomeDB2025, LIANA consensus, LRdb, NicheNet v2, OmniPath ligrecextra, connectomeDB2020; secreted ligand; PMID 32196115, 24661950
- DCN (Decorin): listed by Cellinker (via LIANA), ConnectomeDB2025, ICELLNET v2, LIANA consensus, NicheNet v2, connectomeDB2020; Innate immune: TLR; secreted ligand; PMID 22087031
- HSPA1A (Heat shock 70 kDa protein 1A): listed by CellTalkDB, ConnectomeDB2025, LIANA consensus, LRdb, OmniPath ligrecextra, iTALK; PMID 22528050
- RETN (Resistin): listed by CellChatDB (via LIANA), CellChatDB v2, Cellinker (via LIANA), ConnectomeDB2025, LIANA consensus, NicheNet v2; RESISTIN signalling; secreted signaling; PMID 30809105, 19754671
- ANGPTL2 (Angiopoietin-related protein 2): listed by CellChatDB (via LIANA), CellChatDB v2, Cellinker (via LIANA), LIANA consensus, NicheNet v2; ANGPTL signalling; secreted signaling; PMID 24478758
- APOB (Apolipoprotein B-100): listed by CellTalkDB, LIANA consensus, LRdb, NicheNet v2, OmniPath ligrecextra; PMID 32196115
- HSP90B1 (Endoplasmin): listed by CellTalkDB, ConnectomeDB2025, LRdb, OmniPath ligrecextra, iTALK; PMID 11912201, 11584270
- PRG4 (Proteoglycan 4): listed by ConnectomeDB2025, ICELLNET v2, LIANA consensus, NicheNet v2, connectomeDB2020; Innate immune: TLR; secreted ligand; PMID 26643105
- S100A1 (Protein S100-A1): listed by CellTalkDB, ConnectomeDB2025, LIANA consensus, LRdb, OmniPath ligrecextra; inferred from the human pair; PMID 24833748
- CCN1 (CCN family member 1): listed by CellTalkDB, ConnectomeDB2025, LIANA consensus, NicheNet v2; PMID 32144270
- CD14 (Monocyte differentiation antigen CD14): listed by CellTalkDB, LIANA consensus, LRdb, OmniPath ligrecextra; stimulation; PMID 32196115, 11745332, 17535871, 12196527
- HP (Haptoglobin): listed by CellTalkDB, ConnectomeDB2025, LIANA consensus, NicheNet v2; PMID 31076532
- IRAK4 (Interleukin-1 receptor-associated kinase 4): listed by CellTalkDB, LIANA consensus, LRdb, OmniPath ligrecextra; PMID 32196115, 17635639, 21220427, 21829704
- S100A12 (Protein S100-A12): listed by CellTalkDB, ConnectomeDB2025, LIANA consensus, NicheNet v2; PMID 23611140
- CXCL10 (C-X-C motif chemokine 10): listed by Cellinker (via LIANA), ConnectomeDB2025, LIANA consensus; inferred from the human pair; PMID 28724396
- HSPA4 (Heat shock 70 kDa protein 4): listed by CellTalkDB, ConnectomeDB2025, LIANA consensus; inferred from the human pair; PMID 27925208
- CD36 (Platelet glycoprotein 4): listed by LRdb, OmniPath ligrecextra; PMID 20037584
- DEFB4B: listed by ICELLNET v2, LIANA consensus; Innate immune: TLR; PMID 19735472
- RPS27A (Ubiquitin-ribosomal protein eS31 fusion protein): listed by LRdb, OmniPath ligrecextra
- UBA52 (Ubiquitin-ribosomal protein eL40 fusion protein): listed by LRdb, OmniPath ligrecextra
- UBB (Polyubiquitin-B): listed by LRdb, OmniPath ligrecextra
- UBC (Polyubiquitin-C): listed by LRdb, OmniPath ligrecextra
- (R)-3-Hydroxy-tetradecanoic acid: listed by MetaLinksDB; metabolite binding; score 966
- 24-Epibrassinolide: listed by MetaLinksDB; metabolite binding; score 360
- ADP: listed by MetaLinksDB; metabolite binding; score 360
- AHSG (Alpha-2-HS-glycoprotein): listed by ConnectomeDB2025; PMID 22842477
- ANXA2 (Annexin A2): listed by ConnectomeDB2025; inferred from the human pair; PMID 19965653
- Adenosine triphosphate: listed by MetaLinksDB; metabolite binding; score 690
- CIRBP (Cold-inducible RNA-binding protein): listed by ConnectomeDB2025; inferred from the human pair; PMID 24097189
- Dodecanoic acid: listed by MetaLinksDB; metabolite binding; score 825
- FCN2 (Ficolin-2): listed by ConnectomeDB2025; PMID 28844702
- FGA+FGG+FGB: listed by ICELLNET v2; Innate immune: TLR; PMID 24661950
- Glycerol: listed by MetaLinksDB; metabolite binding; score 418
- Heme: listed by MEBOCOST; metabolite receptor; PMID 33374506, 27821769
- L-Fucose: listed by MetaLinksDB; metabolite binding; score 510
- LGALS9 (Galectin-9): listed by ConnectomeDB2025; inferred from the human pair; PMID 34369876
- LY96 (Lymphocyte antigen 96): listed by CellCall (via LIANA)
- MMP9 (Matrix metalloproteinase-9): listed by ConnectomeDB2025; inferred from the human pair; PMID 21873432
- Myristic acid: listed by MetaLinksDB; metabolite binding; score 963
- NAMPT (Nicotinamide phosphoribosyltransferase): listed by ConnectomeDB2025; PMID 26272519
- PG(16:0/18:0): listed by MetaLinksDB; metabolite binding; score 586
- Polyethylene glycol: listed by MetaLinksDB; metabolite binding; score 483
- RBP4 (Retinol-binding protein 4): listed by ConnectomeDB2025; PMID 33214151
- S100A4 (Protein S100-A4): listed by ConnectomeDB2025; PMID 24643522
- SAA1 (Serum amyloid A-1 protein): listed by ConnectomeDB2025; inferred from the human pair; PMID 35247611
- SFTPA1 (Pulmonary surfactant-associated protein A1): listed by ConnectomeDB2025; PMID 16754682
- Sodium: listed by MetaLinksDB; metabolite binding; score 423
- TNC (Tenascin): listed by ConnectomeDB2025; PMID 29150600
- TNFSF9 (Tumor necrosis factor ligand superfamily member 9): listed by NicheNet v1; predicted
- WNT5A (Protein Wnt-5a): listed by ConnectomeDB2025; PMID 31098409
- beta-D-Glucosamine: listed by MetaLinksDB; metabolite binding; score 800

Receptor: TLR4
Protein name: Toll-like receptor 4